Candidate Homo sapiens genes, from OCR of the figure and alias matching: NEIL1, NEIL2, MBD4, NTHL1, UNG

Caption: Model depicting the generation and consequences of ROS-mediated base damage. Reactive oxygen species are generated from multiple exogenous and endogenous sources, such as ultraviolet light, radiation, metal ions, cellular respiration, imbalance of cellular antioxidant systems, and phagocytes. ROS-generated DNA base lesions, such as 8-oxoG and FapyG, are subject to repair, initiated by lesion-specific DNA glycosylases (e.g., NEIL1, NEIL2, MYH, MBD4, NTHL1, OGG1, and UNG, as indicated). Recognition and repair of these lesions through the BER pathway results in enhanced cellular survival and genome maintenance. Inability to recognize or repair oxidative lesions leads to genomic instability, mitochondrial dysfunction, neurodegeneration, cancer, and aging. The consequences of unrepaired oxidative damage can result in a feedback loop generating additional ROS, leading to a cycle of increasing ROS and elevated genome instability.
Paper: Base Excision Repair and Lesion-Dependent Subpathways for Repair of Oxidative DNA Damage. David Svilar, et al. Antioxid Redox Signal. 2011 Jun 15;14(12):2491-2507. PMC3096496, FIG. 6
Pathway figure: Model depicting the generation and consequences of ROS-mediated base damage
